fis regulon
Escherichia coli str. K-12 substr. MG1655, Abasy Atlas

Regulator gene: b3261, DNA-binding transcriptional dual regulator Fis

Activated targets (148):
- queA (b0405), S-adenosylmethionine:tRNA ribosyltransferase-isomerase: strong evidence
- rsmA (b0051), 16S rRNA m62A1518,m62A1519 dimethyltransferase: strong evidence
- fadB (b3846), dodecenoyl-CoA δ-isomerase, enoyl-CoA hydratase, 3-hydroxybutyryl-CoA epimerase, 3-hydroxyacyl-CoA dehydrogenase: strong evidence
- fadA (b3845), 3-ketoacyl-CoA thiolase: strong evidence
- b2590, tRNA-Glu: strong evidence
- emrD (b3673), multidrug efflux transporter EmrD: strong evidence
- malE (b4034), maltose ABC transporter - periplasmic binding protein: strong evidence
- b1231, tRNA-Tyr: strong evidence
- b1230, tRNA-Tyr: strong evidence
- b3799, tRNA-Pro: strong evidence
- b4270, tRNA-Leu: strong evidence
- b3855, 5S ribosomal RNA: strong evidence
- b3854, 23S ribosomal RNA: strong evidence
- b3853, tRNA-Ala: strong evidence
- b3852, tRNA-Ile: strong evidence
- b4370, tRNA-Leu: strong evidence
- b2189, tRNA-Pro: strong evidence
- glpT (b2240), glycerol-3-phosphate:phosphate antiporter: strong evidence
- b2591, 16S ribosomal RNA: strong evidence
- trg (b1421), methyl-accepting chemotaxis protein Trg: strong evidence
- nuoB (b2287), NADH:ubiquinone oxidoreductase, chain B: strong evidence
- nuoC (b2286), NADH:ubiquinone oxidoreductase, chain CD: strong evidence
- nuoA (b2288), NADH:ubiquinone oxidoreductase, membrane subunit A: strong evidence
- nuoF (b2284), NADH:ubiquinone oxidoreductase, chain F: strong evidence
- nuoG (b2283), NADH:ubiquinone oxidoreductase, chain G: strong evidence
- b2348, tRNA-Arg: strong evidence
- nuoE (b2285), NADH:ubiquinone oxidoreductase, chain E: strong evidence
- nuoJ (b2280), NADH:ubiquinone oxidoreductase, membrane subunit J: strong evidence
- nuoK (b2279), NADH:ubiquinone oxidoreductase, membrane subunit K: strong evidence
- nuoH (b2282), NADH:ubiquinone oxidoreductase, membrane subunit H: strong evidence
- nuoI (b2281), NADH:ubiquinone oxidoreductase, chain I: strong evidence
- nuoN (b2276), NADH:ubiquinone oxidoreductase, membrane subunit N: strong evidence
- nuoL (b2278), NADH:ubiquinone oxidoreductase, membrane subunit L: strong evidence
- nuoM (b2277), NADH:ubiquinone oxidoreductase, membrane subunit M: strong evidence
- b3275, 23S ribosomal RNA: strong evidence
- b3274, 5S ribosomal RNA: strong evidence
- b3276, tRNA-Ala: strong evidence
- b3273, tRNA-Thr: strong evidence
- b3272, 5S ribosomal RNA: strong evidence
- b0666, tRNA-Met: strong evidence
- proP (b4111), ProP: strong evidence
- b3969, tRNA-Glu: strong evidence
- b3968, 16S ribosomal RNA: strong evidence
- b4368, tRNA-Leu: strong evidence
- b4369, tRNA-Leu: strong evidence
- b2864, tRNA-Gly: strong evidence
- nrdA (b2234), ribonucleoside diphosphate reductase 1, α subunit: strong evidence
- nrdB (b2235), ribonucleoside diphosphate reductase 1, β subunit, ferritin-like: strong evidence
- deoC (b4381), deoxyribose-phosphate aldolase: strong evidence
- b0971, tRNA-Ser: strong evidence
- rbfA (b3167), 30S ribosome binding factor: strong evidence
- b0244, tRNA-Thr: strong evidence
- trmA (b3965), tRNA m5U54 methyltransferase: strong evidence
- b1032, tRNA-Ser: strong evidence
- b3756, 16S ribosomal RNA: strong evidence
- b3757, tRNA-Glu: strong evidence
- b3759, 5S ribosomal RNA: strong evidence
- b0664, tRNA-Gln: strong evidence
- b2404, tRNA-Lys: strong evidence
- b2401, tRNA-Val: strong evidence
- deoB (b4383), phosphopentomutase: strong evidence
- b3978, tRNA-Gly: strong evidence
- b3979, tRNA-Thr: strong evidence
- b2397, tRNA-Ala: strong evidence
- b3970, 23S ribosomal RNA: strong evidence
- b2402, tRNA-Val: strong evidence
- b3976, tRNA-Thr: strong evidence
- b3977, tRNA-Tyr: strong evidence
- b3171, tRNA-Met: strong evidence
- rimP (b3170), ribosome maturation protein: strong evidence
- grcA (b2579), stress-induced alternate pyruvate formate-lyase subunit: strong evidence
- carB (b0033), carbamoyl phosphate synthetase, β chain: strong evidence
- carA (b0032), carbamoyl phosphate synthetase, α chain: strong evidence
- b2396, tRNA-Ala: strong evidence
- cspA (b3556), CspA DNA-binding transcriptional activator: strong evidence
- b0203, tRNA-Ala: strong evidence
- b4134, tRNA-Phe: strong evidence
- apaH (b0049), diadenosine tetraphosphatase: strong evidence
- marA (b1531), MarA DNA-binding transcriptional dual regulator: strong evidence
- marB (b1532), multiple antibiotic resistance protein: strong evidence
- rpsO (b3165), 30S ribosomal subunit protein S15: strong evidence
- apaG (b0050), hypothetical protein: strong evidence
- b3277, tRNA-Ile: strong evidence
- b3545, tRNA-Pro: strong evidence
- b0205, 5S ribosomal RNA: strong evidence
- b0204, 23S ribosomal RNA: strong evidence
- b0668, tRNA-Gln: strong evidence
- b0201, 16S ribosomal RNA: strong evidence
- marR (b1530), MarR transcriptional repressor: strong evidence
- b0202, tRNA-Ile: strong evidence
- deoA (b4382), DeoA: strong evidence
- mazF (b2782), MazF toxin of the MazF-MazE toxin-antitoxin system that exhibits ribonuclease activity: strong evidence
- mazG (b2781), nucleoside triphosphate pyrophosphohydrolase: strong evidence
- deoD (b4384), purine nucleoside phosphorylase: strong evidence
- b3971, 5S ribosomal RNA: strong evidence
- b0670, tRNA-Gln: strong evidence
- b0672, tRNA-Leu: strong evidence
- b0673, tRNA-Met: strong evidence
- infB (b3168), protein chain initiation factor IF2: strong evidence
- b3278, 16S ribosomal RNA: strong evidence
- b0216, tRNA-Asp: strong evidence
- flxA (b1566), Qin prophage; predicted protein: strong evidence
- b4007, 16S ribosomal RNA: strong evidence
- b0665, tRNA-Gln: strong evidence
- malH, ncRNA: strong evidence
- malF (b4033), maltose ABC transporter - membrane subunit: strong evidence
- malG (b4032), maltose ABC transporter - membrane subunit: strong evidence
- b4009, 23S ribosomal RNA: strong evidence
- b4008, tRNA-Glu: strong evidence
- b3798, tRNA-Leu: strong evidence
- b3851, 16S ribosomal RNA: strong evidence
- b0745, tRNA-Lys: strong evidence
- nusA (b3169), transcription termination/antitermination L factor: strong evidence
- truB (b3166), tRNA pseudouridine 55 synthase: strong evidence
- glpQ (b2239), GlpQ: strong evidence
- hupA (b4000), transcriptional dual regulator HU-α (HU-2): strong evidence
- b2403, tRNA-Val: strong evidence
- yfaE (b2236), 2Fe-2S cluster-containing protein involved in diferric-tyrosyl radical cofactor maintenance: strong evidence
- tufB (b3980), elongation factor Tu: strong evidence
- cyoA (b0432), cytochrome bo terminal oxidase subunit II: strong evidence
- cyoB (b0431), cytochrome bo terminal oxidase subunit I: strong evidence
- b4010, 5S ribosomal RNA: strong evidence
- cyoC (b0430), cytochrome bo terminal oxidase subunit III: strong evidence
- glnL (b3869), NtrB: strong evidence
- cyoE (b0428), heme O synthase: strong evidence
- glnA (b3870), GlnA: strong evidence
- glnG (b3868), NtrC transcriptional dual regulator: strong evidence
- cyoD (b0429), cytochrome bo terminal oxidase subunit IV: strong evidence
- b3796, tRNA-Arg: strong evidence
- adhE (b1241), AdhE: strong evidence
- pnp (b3164), polynucleotide phosphorylase monomer: strong evidence
- sra (b1480), 30S ribosomal subunit protein S22: strong evidence
- glpB (b2242), anaerobic glycerol-3-phosphate dehydrogenase subunit B: strong evidence
- b3758, 23S ribosomal RNA: strong evidence
- b2967, tRNA-Phe: strong evidence
- b3797, tRNA-His: strong evidence
- pdxA (b0052), PdxA: strong evidence
- mazE (b2783), MazE antitoxin of the MazF-MazE toxin-antitoxin system: strong evidence
- b0744, tRNA-Val: strong evidence
- b0536, tRNA-Arg: strong evidence
- hns (b1237), H-NS DNA-binding transcriptional dual regulator: strong evidence
- glpA (b2241), anaerobic glycerol-3-phosphate dehydrogenase subunit A: strong evidence
- tpr (b1229), predicted protamine-like protein: strong evidence
- glpC (b2243), anaerobic glycerol-3-phosphate dehydrogenase subunit C: strong evidence
- b0743, tRNA-Lys: strong evidence
- b2588, 5S ribosomal RNA: strong evidence
- lpd (b0116), E3 monomer: strong evidence
- b2589, 23S ribosomal RNA: strong evidence

Repressed targets (84):
- yoaG (b1796), predicted protein: strong evidence
- acnB (b0118), bifunctional aconitate hydratase 2 and 2-methylisocitrate dehydratase: strong evidence
- dmsA (b0894), dimethyl sulfoxide reductase, chain A: strong evidence
- nirC (b3367), nitrite transporter NirC: strong evidence
- dmsC (b0896), dimethyl sulfoxide reductase, chain C: strong evidence
- aldB (b3588), aldehyde dehydrogenase B: strong evidence
- fis (b3261), Fis: strong evidence
- fumB (b4122), fumarase B monomer: strong evidence
- xylG (b3567), xylose ABC transporter - ATP binding subunit: strong evidence
- katE (b1732), catalase II: strong evidence
- gadA (b3517), glutamate decarboxylase A subunit: strong evidence
- gadC (b1492), glutamic acid:4-aminobutyrate antiporter: strong evidence
- gadX (b3516), GadX DNA-binding transcriptional dual regulator: strong evidence
- rpsI (b3230), 30S ribosomal subunit protein S9: strong evidence
- osmY (b4376), hyperosmotically inducible periplasmic protein: strong evidence
- crp (b3357), CRP transcriptional dual regulator: strong evidence
- dps (b0812), stationary phase nucleoid protein that sequesters iron and protects DNA from damage: strong evidence
- nirD (b3366), nitrite reductase, small subunit: strong evidence
- acs (b4069), acetyl-CoA synthetase (AMP-forming): strong evidence
- yjcH (b4068), conserved inner membrane protein: strong evidence
- nanK (b3222), N-acetylmannosamine kinase: strong evidence
- dmsB (b0895), dimethyl sulfoxide reductase, chain B: strong evidence
- nanA (b3225), N-acetylneuraminate lyase: strong evidence
- nirB (b3365), nitrite reductase, large subunit: strong evidence
- nanE (b3223), predicted N-acetylmannosamine-6-phosphate epimerase: strong evidence
- hlyE (b1182), hemolysin E: strong evidence
- rplM (b3231), 50S ribosomal subunit protein L13: strong evidence
- nanQ, N-acetylneuraminate anomerase: strong evidence
- nanT (b3224), N-acetylneuraminate:H+ symporter: strong evidence
- cbpA (b1000), CbpA monomer: strong evidence
- yeaR (b1797), conserved protein: strong evidence
- cbpM (b0999), chaperone modulator protein CbpM: strong evidence
- msrA (b4219), methionine sulfoxide reductase A: strong evidence
- glcC (b2980), GlcC transcriptional dual regulator: strong evidence
- cysG (b3368), CysG: strong evidence
- bglB (b3721), 6-phospho-β-glucosidase B; cryptic: strong evidence
- bglG (b3723), BglG transcriptional antiterminator (monomer): strong evidence
- bglF (b3722), BglF: strong evidence
- recF (b3700), ssDNA and dsDNA binding,  ATP binding: strong evidence
- cspI (b1552), Qin prophage; cold shock protein: strong evidence
- nrfB (b4071), formate-dependent nitrite reductase - penta-heme cytochrome c: strong evidence
- guaB (b2508), GuaB: strong evidence
- guaA (b2507), GMP synthetase: strong evidence
- nrfF (b4075), activator of formate-dependent nitrite reductase complex: strong evidence
- nrfG (b4076), NrfG: strong evidence
- nrfD (b4073), formate dependent nitrate reductase - NrfD subunit: strong evidence
- nrfE (b4074), formate-dependent nitrite reductase; possible assembly function: strong evidence
- pflB (b0903), PflB: strong evidence
- nrfC (b4072), formate-dependent nitrite reductase, 4Fe-4S subunit: strong evidence
- nrfA (b4070), formate dependent nitrite reductase - NrfA subunit: strong evidence
- gltX (b2400), glutamyl-tRNA synthetase: strong evidence
- ogt (b1335), O6-alkylguanine-DNA-alkyltransferase: strong evidence
- xylR (b3569), XylR transcriptional activator: strong evidence
- xylH (b3568), xylose ABC transporter - membrane subunit: strong evidence
- xylF (b3566), xylose ABC transporter - periplasmic binding protein: strong evidence
- hyaE (b0976), protein involved in quality control of HyaA: strong evidence
- dnaA (b3702), chromosomal replication initiator protein DnaA; DNA-binding transcriptional dual regulator: strong evidence
- dnaN (b3701), DnaN: strong evidence
- hupB (b0440), transcriptional dual regulator HU-β, NS1 (HU-1): strong evidence
- actP (b4067), acetate/glycolate:cation symporter: strong evidence
- narS, ncRNA: strong evidence
- narI (b1227), nitrate reductase A, γ subunit: strong evidence
- narH (b1225), nitrate reductase A, β subunit: strong evidence
- narK (b1223), nitrate:nitrite antiporter NarK: strong evidence
- narJ (b1226), molybdenum cofactor assembly chaperone subunit (δ subunit) of nitrate reductase 1: strong evidence
- osmE (b1739), osmotically inducible protein OsmE: strong evidence
- narG (b1224), nitrate reductase A, α subunit: strong evidence
- mglA (b2149), galactose ABC transporter - ATP binding subunit: strong evidence
- mglC (b2148), galactose ABC transporter - membrane subunit: strong evidence
- glnQ (b0809), glutamine ABC transporter - ATP binding subunit: strong evidence
- gyrB (b3699), DNA gyrase, subunit B: strong evidence
- gyrA (b2231), DNA gyrase, subunit A: strong evidence
- mtlR (b3601), MtlR DNA-binding transcriptional repressor: strong evidence
- gadB (b1493), glutamate decarboxylase B subunit: strong evidence
- mtlA (b3599), MtlA: strong evidence
- pyrD (b0945), dihydroorotate dehydrogenase, type 2: strong evidence
- mtlD (b3600), mannitol-1-phosphate 5-dehydrogenase: strong evidence
- hyaB (b0973), hydrogenase 1, large subunit: strong evidence
- hyaC (b0974), hydrogenase 1, b-type cytochrome subunit: strong evidence
- hyaA (b0972), hydrogenase 1, small subunit: strong evidence
- hyaF (b0977), protein involved in nickel incorporation into hydrogenase 1 proteins: strong evidence
- hyaD (b0975), protein involved in processing of HyaA and HyaB proteins: strong evidence
- dusB (b3260), tRNA-dihydrouridine synthase B: strong evidence
- ansB (b2957), AnsB: strong evidence

Targets with both effects (6):
- b2911, ncRNA: strong evidence
- ptsG (b1101), glucose PTS permease - PtsG subunit: strong evidence
- ndh (b1109), NADH:ubiquinone oxidoreductase II: strong evidence
- ygfA (b2912), 5-formyltetrahydrofolate cyclo-ligase: strong evidence
- b3123, ncRNA: strong evidence
- topA (b1274), DNA topoisomerase I: strong evidence

Targets with no stated sign (1):
- patA (b3073), putrescine aminotransferase: strong evidence
